MNXR196621: 3beta,22alpha-dihydroxysteroid 3-dehydrogenase

Reaction: (22R,23R)-22,23-dihydroxycampest-4-en-3-one (MNXM1371908) + an oxidized flavin (MNXM729100) + 2 H2O (WATER) = (22R,23R)-22,23-dihydroxycampesterol (MNXM1371988) + a reduced flavin (MNXM728238) + O2 (MNXM735438)
Not balanced or not checked.
Compounds:
- (22R,23R)-22,23-dihydroxycampest-4-en-3-one (MNXM1371908; chebi:80402), C28H46O3, charge 0, SMILES CC(C)[C@H](C)[C@@H](O)[C@H](O)[C@@H](C)[C@H]1CC[C@H]2[C@@H]3CCC4=CC(=O)CC[C@]4(C)[C@H]3CC[C@]12C
- an oxidized flavin (MNXM729100; chebi:60531), C12H8N4O2*, charge -1, SMILES [*]N1C2=CC(C)=C(C)C=C2N=C2C(=O)[N-]C(=O)N=C21
- H2O (WATER; mnx:WATER), H2O, charge 0, SMILES [H]O[H]
- (22R,23R)-22,23-dihydroxycampesterol (MNXM1371988; chebi:80401), C28H48O3, charge 0, SMILES CC(C)[C@H](C)[C@@H](O)[C@H](O)[C@@H](C)[C@H]1CC[C@H]2[C@@H]3CC=C4C[C@@H](O)CC[C@]4(C)[C@H]3CC[C@]12C
- a reduced flavin (MNXM728238; chebi:62787), C12H11N4O2*, charge 0, SMILES [*]N1C2=CC(C)=C(C)C=C2NC2=C1NC(=O)NC2=O
- O2 (MNXM735438; chebi:15379), O2, charge 0, SMILES O=O
EC numbers: 1.14.19.79 (3beta,22alpha-dihydroxysteroid 3-dehydrogenase)

The same reaction in each source database:
- MetaCyc RXN-11533: (22R,23R)-22,23-dihydroxycampesterol + dioxygen + a reduced [NADPH-hemoprotein reductase] => (22R,23R)-22,23-dihydroxy-campest-4-en-3-one + 2 H2O + an oxidized [NADPH-hemoprotein reductase]
